myo-, chiro- and scyllo-inositol degradation

Organisms with evidence: Bacillus subtilis subsp. subtilis str. 168, Paracoccus laeviglucosivorans, Klebsiella aerogenes, Candida albicans SC5314, Thermotoga maritima
Source: MetaCyc
The source copy stores no step order; order and directions below are inferred from shared metabolites.

Identifier: PWY-7237
Pathway class: Alditol Degradation
Sub-pathways: myo-inositol degradation I
Linked pathways: glycerone phosphate -> glycolysis I (from glucose 6-phosphate); acetyl-CoA -> TCA cycle I (prokaryotic)
Expected taxonomic range: Bacteria
Key reactions: myo-inositol 2-dehydrogenase

Reactions in order:
1. 1D-chiro-inositol + NAD+ <=> 1-keto-D-chiro-inositol + NADH + H+ (EC 1.1.1.369; RXN-14148)
   enzyme: 1D-chiro-inositol 1-dehydrogenase [Bacillus subtilis], encoded by iolG (BSU39700)
2. 1-keto-D-chiro-inositol <=> scyllo-inosose (EC 5.3.99.11; RXN-14178)
   enzyme: scyllo-inosose epimerase/isomerase [Bacillus subtilis], encoded by iolI (BSU39680); cofactors: Mn2+
3. scyllo-inositol + NAD+ <=> scyllo-inosose + NADH + H+ (EC 1.1.1.370; RXN-13779)
   enzyme: scyllo-inositol 2-dehydrogenase, gene not recorded
   enzyme: scyllo-inositol 2-dehydrogenase (NAD+) [Bacillus subtilis], encoded by iolX (BSU10850)
   enzyme: scyllo-inositol 2-dehydrogenase (NAD+) [Paracoccus laeviglucosivorans], encoded by lgdA
4. scyllo-inosose => H2O + 3D-(3,5/4)-trihydroxycyclohexane-1,2-dione (EC 4.2.1.44; MYO-INOSOSE-2-DEHYDRATASE-RXN)
   enzyme: myo-inosose-2 dehydratase [Enterobacter aerogenes], encoded by iolE (A0A0H3FN91); activated by Co2+, Mn2+
   enzyme: scyllo-inosose dehydratase [Bacillus subtilis], encoded by iolE (BSU39720); cofactors: Co2+; activated by glutathione
   follows step 2
5. 3D-(3,5/4)-trihydroxycyclohexane-1,2-dione + H2O => 5-deoxy-D-glucuronate + H+ (EC 3.7.1.22; RXN-14149)
   enzyme: 3D-(3,5/4)-trihydroxycyclohexane-1,2-dione hydrolase [Bacillus subtilis], encoded by iolD (BSU39730)
6. 5-deoxy-D-glucuronate <=> 5-dehydro-2-deoxy-D-gluconate (EC 5.3.1.30; RXN-14150)
   enzyme: 5-deoxy-D-glucuronate isomerase [Bacillus subtilis], encoded by iolB (BSU39750)
7. 5-dehydro-2-deoxy-D-gluconate + ATP => H+ + 5-dehydro-2-deoxy-D-gluconate 6-phosphate + ADP (EC 2.7.1.92; 5-DEHYDRO-2-DEOXYGLUCONOKINASE-RXN)
   enzyme: 5-dehydro-2-deoxygluconokinase, gene not recorded
   enzyme: 5-dehydro-2-deoxy-D-gluconate kinase [Bacillus subtilis], encoded by iolC (BSU39740)
8. 5-dehydro-2-deoxy-D-gluconate 6-phosphate => 3-oxopropanoate + glycerone phosphate (EC 4.1.2.29; 4.1.2.29-RXN)
   enzyme: 5-dehydro-2-deoxyphosphogluconate aldolase, gene not recorded
   enzyme: 2-deoxy-5-keto-D-gluconate 6-phosphate aldolase [Bacillus subtilis], encoded by iolJ (BSU39670)
9. 3-oxopropanoate + coenzyme A + NAD+ => acetyl-CoA + CO2 + NADH (EC 1.2.1.18; RXN-2902)
   enzyme: malonate semialdehyde dehydrogenase [Candida albicans SC5314], encoded by ALD6 (A0A1D8PM94)
   enzyme: malonate semialdehyde dehydrogenase, gene not recorded (protein malonate-semialdehyde dehydrogenase); inhibited by NADH (competitive)
   enzyme: malonate-semialdehyde dehydrogenase, gene not recorded
   enzyme: malonate-semialdehyde dehydrogenase [Bacillus subtilis], encoded by mmsA (BSU39760)
   enzyme: malonate semialdehyde dehydrogenase, gene not recorded; cofactors: NADP+, NAD+
10. scyllo-inosose + NADH + H+ <=> myo-inositol + NAD+ (EC 1.1.1.18; MYO-INOSITOL-2-DEHYDROGENASE-RXN)
   enzyme: myo-inositol 2-dehydrogenase [Enterobacter aerogenes], encoded by iolG (A0A0H3FQ94); inhibited by 1-keto-D-chiro-inositol
   enzyme: myo-inositol 2-dehydrogenase [Bacillus subtilis], encoded by iolG (BSU39700)
   enzyme: myo-inositol 2-dehydrogenase [Thermotoga maritima], encoded by iolG (TM_0414)
   follows step 3, 2

Genes (11): iolG, iolI, iolX, lgdA, iolE, iolD, iolB, iolC, iolJ, ALD6, mmsA
